Pentolinium Drug Metabolism Action Pathway (SMP0143513, PW145181)

Organism: Homo sapiens
Category: Drug Action

Compounds and other labels in the diagram:
Pentolinium